Organism: Arabidopsis thaliana

Ligands in cell-cell communication lists:
AT1G24140: listed by PlantPhoneDB; from orthologs
AT1G59970: listed by PlantPhoneDB; from orthologs
LURE1.1 (Protein LURE 1.1): listed by PlantPhoneDB; from STRING; from literature
LURE1.2 (Protein LURE 1.2): listed by PlantPhoneDB; from STRING; from literature
LURE1.3 (Protein LURE 1.3): listed by PlantPhoneDB; from literature
LURE1.4 (Protein LURE 1.4): listed by PlantPhoneDB; from literature
LURE1.5 (Protein LURE 1.5): listed by PlantPhoneDB; from STRING
MMP: listed by PlantPhoneDB; from orthologs

Receptor: PRK6
Protein name: Pollen receptor-like kinase 6